Organism: Gloeothece citriformis (strain PCC 7424) (Cyanothece sp. (strain PCC 7424))

Sub-pathway: acetyl-CoA from acetate
Step 1 of 2: Acetate kinase, gene ackA (PCC7424_3504), UniProt B7KGG9, EC 2.7.2.1
  acetate + ATP = acetyl phosphate + ADP [RHEA:11352]
  Cofactors: Mg(2+), Mn(2+)
  Location: Cytoplasm
  Function: Catalyzes the formation of acetyl phosphate from acetate and ATP. Can also catalyze the reverse reaction.
  Evidence for the pathway: by sequence model

Pathway: acetyl-CoA biosynthesis (metabolic intermediate biosynthesis) in Gloeothece citriformis (strain PCC 7424) (Cyanothece sp. (strain PCC 7424)).
